Organism: Canis familiaris
Source: miRTarBase
Content: experimentally tested microRNA to target interactions; genes are those of the organism named

Repressed targets with strong evidence (1):
- MSTN (myostatin): Microarray, Western blot; PMID 24160322

microRNA: cfa-miR-539
